Pathway: L-histidine biosynthesis
Organism: Deinococcus radiodurans (strain ATCC 13939 / DSM 20539 / JCM 16871 / CCUG 27074 / LMG 4051 / NBRC 15346 / NCIMB 9279 / VKM B-1422 / R1)

Class: Amino-acid biosynthesis

Sub-pathway: L-histidine from 5-phospho-alpha-D-ribose 1-diphosphate
Step 1 of 9: ATP phosphoribosyltransferase, gene hisG (DR_1445), UniProt Q9RUE2, EC 2.4.2.17
  1-(5-phospho-beta-D-ribosyl)-ATP + diphosphate = 5-phospho-alpha-D-ribose 1-diphosphate + ATP [RHEA:18473]
  Location: Cytoplasm
  Function: Catalyzes the condensation of ATP and 5-phosphoribose 1-diphosphate to form N'-(5'-phosphoribosyl)-ATP (PR-ATP). Has a crucial role in the pathway because the rate of histidine biosynthesis seems to be controlled primarily by regulation of HisG enzymatic activity (By similarity).
Step 1 of 9: ATP phosphoribosyltransferase regulatory subunit, gene hisZ (DR_1444), UniProt Q9RUE3
  Location: Cytoplasm
  Function: Required for the first step of histidine biosynthesis. May allow the feedback regulation of ATP phosphoribosyltransferase activity by histidine (By similarity).
Step 2 of 9: Histidine biosynthesis bifunctional protein HisIE, gene hisI (DR_0733), UniProt Q9RWD6, EC 3.5.4.19, 3.6.1.31
  1-(5-phospho-beta-D-ribosyl)-ATP + H2O = 1-(5-phospho-beta-D-ribosyl)-5'-AMP + diphosphate + H(+) [RHEA:22828]
  1-(5-phospho-beta-D-ribosyl)-5'-AMP + H2O = 1-(5-phospho-beta-D-ribosyl)-5-[(5-phospho-beta-D-ribosylamino)methylideneamino]imidazole-4-carboxamide [RHEA:20049]
  Location: Cytoplasm
Step 3 of 9: Histidine biosynthesis bifunctional protein HisIE, gene hisI (DR_0733), UniProt Q9RWD6, EC 3.5.4.19, 3.6.1.31
  1-(5-phospho-beta-D-ribosyl)-ATP + H2O = 1-(5-phospho-beta-D-ribosyl)-5'-AMP + diphosphate + H(+) [RHEA:22828]
  1-(5-phospho-beta-D-ribosyl)-5'-AMP + H2O = 1-(5-phospho-beta-D-ribosyl)-5-[(5-phospho-beta-D-ribosylamino)methylideneamino]imidazole-4-carboxamide [RHEA:20049]
  Location: Cytoplasm
Step 4 of 9: 1-(5-phosphoribosyl)-5-[(5-phosphoribosylamino)methylideneamino] imidazole-4-carboxamide isomerase, gene hisA (DR_2495), UniProt Q9RRJ5, EC 5.3.1.16
  1-(5-phospho-beta-D-ribosyl)-5-[(5-phospho-beta-D-ribosylamino)methylideneamino]imidazole-4-carboxamide = 5-[(5-phospho-1-deoxy-D-ribulos-1-ylimino)methylamino]-1-(5-phospho-beta-D-ribosyl)imidazole-4-carboxamide [RHEA:15469]
  Location: Cytoplasm
Step 5 of 9: Imidazole glycerol phosphate synthase subunit HisF, gene hisF (DR_0732), UniProt Q9RWD7, EC 4.3.2.10
  5-[(5-phospho-1-deoxy-D-ribulos-1-ylimino)methylamino]-1-(5-phospho-beta-D-ribosyl)imidazole-4-carboxamide + L-glutamine = D-erythro-1-(imidazol-4-yl)glycerol 3-phosphate + 5-amino-1-(5-phospho-beta-D-ribosyl)imidazole-4-carboxamide + L-glutamate + H(+) [RHEA:24793]
  Location: Cytoplasm
Step 5 of 9: Imidazole glycerol phosphate synthase subunit HisH, gene hisH (DR_0426), UniProt Q9RX89, EC 4.3.2.10, 3.5.1.2
  5-[(5-phospho-1-deoxy-D-ribulos-1-ylimino)methylamino]-1-(5-phospho-beta-D-ribosyl)imidazole-4-carboxamide + L-glutamine = D-erythro-1-(imidazol-4-yl)glycerol 3-phosphate + 5-amino-1-(5-phospho-beta-D-ribosyl)imidazole-4-carboxamide + L-glutamate + H(+) [RHEA:24793]
  L-glutamine + H2O = L-glutamate + NH4(+) [RHEA:15889]
  Location: Cytoplasm
  Function: IGPS catalyzes the conversion of PRFAR and glutamine to IGP, AICAR and glutamate. The HisH subunit catalyzes the hydrolysis of glutamine to glutamate and ammonia as part of the synthesis of IGP and AICAR. The resulting ammonia molecule is channeled to the active site of HisF (By similarity).
Step 6 of 9: Imidazoleglycerol-phosphate dehydratase, gene hisB (DR_0424), UniProt Q9RX91, EC 4.2.1.19
  D-erythro-1-(imidazol-4-yl)glycerol 3-phosphate = 3-(imidazol-4-yl)-2-oxopropyl phosphate + H2O [RHEA:11040]
  Location: Cytoplasm
  Evidence for the pathway: by sequence model
Step 7 of 9: Histidinol-phosphate aminotransferase, gene hisC (DR_2461), UniProt Q9RRM7, EC 2.6.1.9
  L-histidinol phosphate + 2-oxoglutarate = 3-(imidazol-4-yl)-2-oxopropyl phosphate + L-glutamate [RHEA:23744]
  Cofactors: pyridoxal 5'-phosphate
  Evidence for the pathway: by sequence model
Step 8 of 9: Probable histidinol-phosphatase, gene hisK (DR_0470), UniProt Q9RX45, EC 3.1.3.15
  L-histidinol phosphate + H2O = L-histidinol + phosphate [RHEA:14465]
Step 9 of 9: Histidinol dehydrogenase, gene hisD (DR_2140), UniProt Q9RSI4, EC 1.1.1.23
  L-histidinol + 2 NAD(+) + H2O = L-histidine + 2 NADH + 3 H(+) [RHEA:20641]
  Cofactors: Zn(2+)
  Evidence for the pathway: by sequence model
